Left side:
- N-(5Z,8Z,11Z,14Z-eicosatetraenoyl)-1-(9Z-octadecenoyl)-sn-glycero-3-phosphoethanolamine [N-arachidonoyl-1-oleoyl-sn-glycero-3-phosphoethanolamine(1−)]: CHEBI:85223; formula C43H75NO8P, charge -1; SMILES CCCCC/C=C\C/C=C\C/C=C\C/C=C\CCCC(=O)NCCOP(=O)([O-])OC[C@H](O)COC(=O)CCCCCCC/C=C\CCCCCCCC
- H2O [water]: CHEBI:15377; formula H2O, charge 0; SMILES O
Right side:
- N-(5Z,8Z,11Z,14Z-eicosatetraenoyl)-sn-glycero-3-phosphoethanolamine [N-arachidonoyl-sn-glycero-3-phosphoethanolamine(1−)]: CHEBI:85230; formula C25H43NO7P, charge -1; SMILES CCCCC/C=C\C/C=C\C/C=C\C/C=C\CCCC(=O)NCCOP(=O)([O-])OC[C@H](O)CO
- (9Z)-octadecenoate [oleate]: CHEBI:30823; formula C18H33O2, charge -1; SMILES CCCCCCCC/C=C\CCCCCCCC(=O)[O-]
- H(+) [hydron]: CHEBI:15378; formula H, charge 1; SMILES [H+]
Reaction SMILES (left to right): CCCCC/C=C\C/C=C\C/C=C\C/C=C\CCCC(=O)NCCOP(=O)([O-])OC[C@H](O)COC(=O)CCCCCCC/C=C\CCCCCCCC.[H]O[H]>>CCCCC/C=C\C/C=C\C/C=C\C/C=C\CCCC(=O)NCCOP(=O)([O-])OC[C@H](O)CO.CCCCCCCC/C=C\CCCCCCCC(=O)[O-].[H+]
Status: approved, chemically balanced.

Enzymes curated in Swiss-Prot (3 proteins, 3 organisms):
- Mus musculus (Mouse): Abhd4, (Lyso)-N-acylphosphatidylethanolamine lipase (Q8VD66; physiological direction left-to-right; experimental; PMID:16818490)
- Bos taurus (Bovine): ABHD4, (Lyso)-N-acylphosphatidylethanolamine lipase (Q5EA59; physiological direction left-to-right; by similarity)
- Homo sapiens (Human): ABHD4, (Lyso)-N-acylphosphatidylethanolamine lipase (Q8TB40; physiological direction left-to-right; by similarity)

Literature: PMID:16818490

These participants make up RHEA:45400: N-(5Z,8Z,11Z,14Z-eicosatetraenoyl)-1-(9Z-octadecenoyl)-sn-glycero-3-phosphoethanolamine + H2O = N-(5Z,8Z,11Z,14Z-eicosatetraenoyl)-sn-glycero-3-phosphoethanolamine + (9Z)-octadecenoate + H(+)
Specific form of: N,1-diacyl-sn-glycero-3-phosphoethanolamine + H2O = N-acyl-sn-glycero-3-phosphoethanolamine + a fatty acid + H(+) (RHEA:45420)
